COX11 mutation
KEGG variant 1353v1, Homo sapiens
Type: 
Gene: COX11  cytochrome c oxidase copper chaperone COX11

## Variations
mutations; OmimVar: 603648

## Networks
Thermogenesis (nt06529)

## Diseases
Cytochrome c oxidase (COX) deficiency (H01368)

## References
Rius R et al. Biallelic pathogenic variants in COX11 are associated with an infantile-onset mitochondrial encephalopathy. Hum Mutat 43:1970-1978 (2022) PMID:36030551
